MNXR165988: taxane 13alpha-hydroxylase

Reaction: reduced [NADPH--hemoprotein reductase] (MNXM1090405) + taxa-4(20),11-dien-5alpha-ol (MNXM1295) + O2 (MNXM735438) = oxidized [NADPH--hemoprotein reductase] (MNXM1090406) + taxa-4(20),11-dien-5alpha,13alpha-diol (MNXM3100) + H2O (WATER)
Not balanced or not checked.
EC numbers: 1.14.14.106 (taxane 13alpha-hydroxylase)

The same reaction in each source database:
- Rhea 18949: taxa-4(20),11-dien-5alpha-ol + reduced [NADPH--hemoprotein reductase] + O2 = taxa-4(20),11-dien-5alpha,13alpha-diol + oxidized [NADPH--hemoprotein reductase] + H2O + H(+)
